EC 1.1.3.13: alcohol oxidase (BRENDA) (part 3 of 5)

Protein in Pichia sp.: studied in [Patel 1981]; aoxB (Q5S059), aoxA (Q5S060) [Ito 2007]
Natural substrates and products in Pichia sp.: methanol + O2 -> formaldehyde + H2O2 (key enzyme of methanol metabolism) [Patel 1981]; AOD isozymes and second AOD genes distribute widely in several methylotrophic yeasts in the natural environment, and second AOD genes may have evolved as methylotrophic genes that can adapt to the environmental conditions of higher methanol concentrations [Ito 2007]
Substrates and products in Pichia sp.: 1-pentanol + O2 -> n-pentanal + H2O2 (30% of the activity with methanol) [Patel 1981]; 2-mercaptoethanol + O2 -> 2-mercaptoethanal + H2O2 (25% of the activity with methanol) [Patel 1981]; 2-methyl-1-butanol + O2 -> 2-methyl-1-butanal + H2O2 (22% of the activity with methanol) [Patel 1981]; 3-chloro-1-propanol + O2 -> 3-chloro-1-propanal + H2O2 (22% of the activity with methanol) [Patel 1981]; 4-chloro-1-butanol + O2 -> 4-chloro-1-butanal + H2O2 (11% of the activity with methanol) [Patel 1981]; chloroethanol + O2 -> chloroethanal + H2O2 (2-chloroethanol, 70% of the activity with methanol) [Patel 1981]; ethanol + O2 -> acetaldehyde + H2O2 (92% of the activity with methanol) [Patel 1981]; ethylene glycol mono-methylether + O2 -> methoxyacetaldehyde + H2O2 [Patel 1981]; formaldehyde + O2 -> formate + H2O2 (15% of the activity with methanol) [Patel 1981]; isobutanol + O2 -> isobutanal + H2O2 (2% of the activity with methanol) [Patel 1981]; methanol + O2 -> formaldehyde + H2O2 [Patel 1981]; n-butanol + O2 -> n-butanal + H2O2 (52%, of the activity with methanol) [Patel 1981]; n-hexanol + O2 -> n-hexanal + H2O2 (4% of the activity with methanol) [Patel 1981]; n-propanol + O2 -> n-propanal + H2O2 [Patel 1981]
Cofactors in Pichia sp.: FAD [Patel 1981]
Inhibitors (-) in Pichia sp.: 1,10-phenanthroline (1 mM, 10% inhibition) [Patel 1981]; 2,2'-dipyridyl (1 mM, 13% inhibition) [Patel 1981]; 2-Aminoethanol (1 mM, 70% inhibition) [Patel 1981]; 3-Pentanol (1 mM, 16% inhibition) [Patel 1981]; 5,5'-dithiobis(2-nitrobenzoate) (1 mM, 35% inhibition) [Patel 1981]; 8-hydroxyquinoline (1 mM, 6% inhibition) [Patel 1981]; acetamide (1 mM, 10% inhibition) [Patel 1981]; Cu2+ (1 mM CuSO4, 50% inhibition) [Patel 1981]; H2O2 [Patel 1981]; hydroxylamine (1 mM, 21% inhibition) [Patel 1981]; imidazole (1 mM, 20% inhibition) [Patel 1981]; iodoacetate (1 mM, 38% inhibition) [Patel 1981]; Mercuric chloride (1 mM, complete inhibition) [Patel 1981]; metal chelators (slight) [Patel 1981]; NEM (1 mM, 10% inhibition) [Patel 1981]; p-hydroxymercuribenzoate (1 mM, complete inhibition) [Patel 1981]; PCMB [Patel 1981]; Sodium azide (1 mM, 15% inhibition) [Patel 1981]; Thiosemicarbazide (1 mM, 31% loss of activity) [Patel 1981]
KM in Pichia sp.: 0.5 mM for methanol [Patel 1981]; 3.5 mM for formaldehyde [Patel 1981]
Specific activity in Pichia sp.: 6.6 µmol/min/mg [Patel 1981]
Subunits in Pichia sp.: tetramer (4 * 76000, SDS-PAGE) [Patel 1981]
Molecular weight in Pichia sp.: 76000 Da (4 * 76000, SDS-PAGE) [Patel 1981]; 300000 Da (gel filtration) [Patel 1981]
pH optimum in Pichia sp.: 9 [Patel 1981]
pH range in Pichia sp.: 6-10 (pH 6.0: about 65% of maximal activity, pH 10.0: 85% of maximal activity) [Patel 1981]
Application in Pichia sp.: analysis (AOD gene and isozyme structure may be used as a basis for reclassification of the methylotrophic yeasts) [Ito 2007]
Names used in Pichia sp.: alcohol oxidase A [Ito 2007]; alcohol oxidase B [Ito 2007]; AOd [Ito 2007]

Protein in Thermoascus aurantiacus: thermophilic fungus [Ko 2005]
Natural substrates and products in Thermoascus aurantiacus: ethanol + O2 -> acetaldehyde + H2O2 [Ko 2005]; methanol + O2 -> formaldehyde + H2O2 [Ko 2005]
Substrates and products in Thermoascus aurantiacus: 1-butanol + O2 -> butanaldehyde + H2O2 (intra- and extracellular enzymes, low activity with the intracellular enzyme) [Ko 2005]; 1-pentanol + O2 -> pentanaldehyde + H2O2 (intra- and extracellular enzymes, low activity with the intracellular enzyme) [Ko 2005]; 2-methyl-2-propanol + O2 -> ? (extracellular enzyme, no activity with the intracellular enzyme) [Ko 2005]; 2-propanol + O2 -> acetone + H2O2 (low activity with the extracellular enzyme) [Ko 2005]; arabitol + O2 -> ? (extracellular enzyme, no activity with the intracellular enzyme) [Ko 2005]; benzyl alcohol + O2 -> benzaldehyde + H2O2 (extracellular enzyme, no activity with the intracellular enzyme) [Ko 2005]; ethanol + O2 -> acetaldehyde + H2O2 (intra- and extracellular enzymes) [Ko 2005]; ethylene glycol + O2 -> ? (intra- and extracellular enzymes, low activity with the intracellular enzyme) [Ko 2005]; methanol + O2 -> formaldehyde + H2O2 (intra- and extracellular enzymes) [Ko 2005]; substrate specificities of intra- and extracellular enzymes, overview, no activity by both with 2-butanol, 2-methyl-1-propanol, and glycerol [Ko 2005]; n-propanol + O2 -> propionaldehyde + H2O2 (intra- and extracellular enzymes) [Ko 2005]; propylene glycol + O2 -> ? (low activity with intra- and extracellular enzymes) [Ko 2005]; veratryl alcohol + O2 -> ? (extracellular enzyme, no activity with the intracellular enzyme) [Ko 2005]
Metals and ions in Thermoascus aurantiacus: K+ (slight activation of intracellular enzyme) [Ko 2005]
Inhibitors (-) in Thermoascus aurantiacus: EDTA (slight inhibition of intra- and extracellular enzymes) [Ko 2005]; Fe2+ (slight inhibition of extracellular enzyme) [Ko 2005]; Hg2+ (strong inhibition of intra- and extracellular enzymes) [Ko 2005]; K+ (slight inhibition of extracellular enzyme) [Ko 2005]; KCN (inhibition of intra- and extracellular enzymes) [Ko 2005]; Mn2+ (slight inhibition of intra- and extracellular enzymes) [Ko 2005]; Na+ (slight inhibition of extracellular enzyme) [Ko 2005]; NaN3 (inhibition of intra- and extracellular enzymes) [Ko 2005]; NEM (slight inhibition of intra- and extracellular enzymes) [Ko 2005]
KM in Thermoascus aurantiacus: 0.5 mM for methanol (extracellular enzyme, pH 5.9, 30°C) [Ko 2005]; 10.2 mM for ethanol (extracellular enzyme, pH 5.9, 30°C) [Ko 2005]; 13.5 mM for methanol (intracellular enzyme, pH 5.9, 30°C) [Ko 2005]; 15.8 mM for ethanol (intracellular enzyme, pH 5.9, 30°C) [Ko 2005]
Specific activity in Thermoascus aurantiacus: 1.67 µmol/min/mg (purified intracellular enzyme) [Ko 2005]; 9.42 µmol/min/mg (purified extracellular enzyme) [Ko 2005]
Molecular weight in Thermoascus aurantiacus: 320000 Da (intracellular enzyme, gel filtration) [Ko 2005]; 560000 Da (extracellular enzyme, gel filtration) [Ko 2005]
pH optimum in Thermoascus aurantiacus: 7.2 (assay at) [Ko 2005]
Temperature optimum in Thermoascus aurantiacus: 30 °C (assay at) [Ko 2005]
pI in Thermoascus aurantiacus: 5.9 (purified intracellular enzyme) [Ko 2005]; 6.1 (purified extracellular enzyme) [Ko 2005]
pH stability in Thermoascus aurantiacus: 5-11 (purified intracellular enzyme, stable) [Ko 2005]; 6-11 (purified extracellular enzyme, stable) [Ko 2005]
Thermal stability in Thermoascus aurantiacus: 55 °C (15 min, pH 8.0, purified extracellular enzyme, completely stable) [Ko 2005]; 60 °C (15 min, pH 8.0, purified intracellular enzyme, completely stable) [Ko 2005]
Purification in Thermoascus aurantiacus: native intracellular enzyme, 9.24fold, and extracellular enzyme, 314fol, from strain NBRC 31693, by streptomycin precipitation, dialysis, anion exchange chromatography and gel filtration or by polethylene glycol precipitation, anion exchange and hydrophobic interaction chromatography, and gel filtration, respectively [Ko 2005]
Names used in Thermoascus aurantiacus: AOext [Ko 2005]; AOint [Ko 2005]; extracellular alcohol oxidase [Ko 2005]; intracellular alcohol oxidase [Ko 2005]

Protein in Ochrobactrum sp.: studied in [Yamada 2014]
Substrates and products in Ochrobactrum sp.: 1-butanol + O2 -> butanal + H2O2 (373% activity compared to glycolate) [Yamada 2014]; 1-decanol + O2 -> decanal + H2O2 (180% activity compared to glycolate) [Yamada 2014]; 1-hexanol + O2 -> hexanal + H2O2 (300% activity compared to glycolate) [Yamada 2014]; 1-octanol + O2 -> octanal + H2O2 (189% activity compared to glycolate) [Yamada 2014]; 1-pentanol + O2 -> pentanal + H2O2 (448% activity compared to glycolate) [Yamada 2014]; 1-propanol + O2 -> propanal + H2O2 (63% activity compared to glycolate) [Yamada 2014]; ethanol + O2 -> acetaldehyde + H2O2 (10% activity compared to glycolate) [Yamada 2014]; glycolate + O2 -> glyoxylate + H2O2 (100% activity) [Yamada 2014]; lactate + O2 -> decanal + H2O2 (14% activity compared to glycolate) [Yamada 2014]; the enzyme does not oxidize benzyl alcohol, glycolaldehyde, glyoxylate, ethylene glycol, glycerol, or methanol [Yamada 2014]
Cofactors in Ochrobactrum sp.: FAD [Yamada 2014]
Metals and ions in Ochrobactrum sp.: Fe3+ (the enzyme contains 2 iron atoms and shows 112% activity at 1 mM Fe3+) [Yamada 2014]; the enzyme is not influenced by Mn2+, Co2+, Ni2+, and Zn2+ [Yamada 2014]
Inhibitors (-) in Ochrobactrum sp.: Cu2+ (91% residual activity at 1 mM) [Yamada 2014]; EDTA (91% residual activity at 1 mM) [Yamada 2014]; hydrazine (89% residual activity at 1 mM) [Yamada 2014]; hydroxylamine (72% residual activity at 1 mM) [Yamada 2014]; iodoacetic acid (59% residual activity at 1 mM) [Yamada 2014]; KCN (93% residual activity at 1 mM) [Yamada 2014]; Mg2+ (93% residual activity at 1 mM) [Yamada 2014]; N-ethylmaleimide (84% residual activity at 1 mM) [Yamada 2014]; o-phenanthroline (93% residual activity at 1 mM) [Yamada 2014]; phenylhydrazine (1% residual activity at 1 mM) [Yamada 2014]; Semicarbazide (91% residual activity at 1 mM) [Yamada 2014]; Sodium azide (97% residual activity at 1 mM) [Yamada 2014]
KM in Ochrobactrum sp.: 0.0109 mM for 1-Decanol (at pH 5.5 and 30°C) [Yamada 2014]; 0.0365 mM for 1-Octanol (at pH 5.5 and 30°C) [Yamada 2014]; 0.41 mM for 1-Hexanol (at pH 5.5 and 30°C) [Yamada 2014]; 5.54 mM for 1-Pentanol (at pH 5.5 and 30°C) [Yamada 2014]; 15.8 mM for Lactate (at pH 5.5 and 30°C) [Yamada 2014]; 167 mM for glycolate (at pH 5.5 and 30°C) [Yamada 2014]
Specific activity in Ochrobactrum sp.: 0.0407 µmol/min/mg (cell-free extract, with glycolate as substrate, at pH 5.5 and 30°C) [Yamada 2014]; 4.02 µmol/min/mg (after 101fold purification, with glycolate as substrate, at pH 5.5 and 30°C) [Yamada 2014]
Subunits in Ochrobactrum sp.: heterotetramer (2 * 52000 + 2 * 14000, SDS-PAGE) [Yamada 2014]
Molecular weight in Ochrobactrum sp.: 14000 Da [Yamada 2014]; 52000 Da [Yamada 2014]; 130000 Da (gel filtration) [Yamada 2014]
pH optimum in Ochrobactrum sp.: 5.5 [Yamada 2014]
pH range in Ochrobactrum sp.: 5.5-6.5 (more than 80% of the enzyme activity remains in the pH range from 5.5 to 6.5) [Yamada 2014]
Temperature optimum in Ochrobactrum sp.: 45 °C [Yamada 2014]
Temperature range in Ochrobactrum sp.: 25-45 °C (the enzyme exhibits more than 60% activity between 25 and 45°C, and no activity at 50°C) [Yamada 2014]
Purification in Ochrobactrum sp.: ammonium sulfate precipitation, phenyl-Toyopearl 650 M resin column chromatography, Q-Toyopearl 650 M column chromatography, and hydroxyapatite column chromatography [Yamada 2014]
Names used in Ochrobactrum sp.: AOX [Yamada 2014]

Protein in Aspergillus ochraceus: AIU 031 [Isobe 2007a, Isobe 2007b]
Substrates and products in Aspergillus ochraceus: ethanol + O2 -> acetaldehyde + H2O2 [Isobe 2007a]; 1-butanol + O2 -> n-butanal + H2O2 (49% of the activity with methanol) [Isobe 2007b]; 1-propanol + O2 -> n-propanal + H2O2 (66% of the activity with methanol) [Isobe 2007b]; ethanol + O2 -> acetaldehyde + H2O2 (97% of the activity with methanol) [Isobe 2007b]; ethylene glycol + O2 -> ? (12% of the activity with methanol) [Isobe 2007b]; methanol + O2 -> formaldehyde + H2O2 [Isobe 2007b]
Inhibitors (-) in Aspergillus ochraceus: hydrazine (1 mM, complete inhibition) [Isobe 2007b]; hydroxylamine (1 mM, complete inhibition) [Isobe 2007b]; Monoiodoacetic acid (1 mM, 31% inhibition) [Isobe 2007b]; phenylhydrazine (1 mM, complete inhibition) [Isobe 2007b]
KM in Aspergillus ochraceus: 1.25 mM for ethylene glycol [Isobe 2007b]; 12 mM for ethanol [Isobe 2007b]
Specific activity in Aspergillus ochraceus: 3.44 µmol/min/mg [Isobe 2007a]; 3.44 µmol/min/mg (purified enzyme) [Isobe 2007a]; 3.59 µmol/min/mg (oxidation of ethanol) [Isobe 2007b]; 3.64 µmol/min/mg (oxidation of ethylene glycol) [Isobe 2007b]
Source tissue in Aspergillus ochraceus: mycelium [Isobe 2007a]; culture condition (when incubated in the cholesterol medium, the alcohol oxidase activity reaches the maximum at 2 days of cultivation, and then gradually decreases. Methanol, ethanol and isopropanol are also effective for production of alcohol oxidase, but glycerol, glucose and malic acid are not) [Isobe 2007b]
Subunits in Aspergillus ochraceus: tetramer (4 * 68000, SDS-PAGE) [Isobe 2007b]
Molecular weight in Aspergillus ochraceus: 68000 Da (4 * 68000, SDS-PAGE) [Isobe 2007b]; 262000 Da (gel filtration) [Isobe 2007b]
pH optimum in Aspergillus ochraceus: 7 (assay at) [Isobe 2007a]; 5.5-7 (ethanol oxidation) [Isobe 2007b]
Temperature optimum in Aspergillus ochraceus: 30 °C (assay at) [Isobe 2007a]; 50-55 °C (ethanol oxidation) [Isobe 2007b]
pI in Aspergillus ochraceus: 5.4 (isoelectric focusing, pH-range: 3.5-10) [Isobe 2007b]
pH stability in Aspergillus ochraceus: 6 (40°C, 20 min, about 60% loss of activity) [Isobe 2007b]; 6.5-8.5 (40°C, 20 min, more than 90% of the activity remains) [Isobe 2007b]
Thermal stability in Aspergillus ochraceus: 40 °C (0.1 M potassium phosphate buffer, pH 7.0, 20 min, almost all the enzyme activity remains) [Isobe 2007b]; 50 °C (0.1 M potassium phosphate buffer, pH 7.0, 20 min, about 60% of the activity remains) [Isobe 2007b]; 55 °C (0.1 M potassium phosphate buffer, pH 7.0, 20 min, about 25% of the activity remains) [Isobe 2007b]; 60 °C (0.1 M potassium phosphate buffer, pH 7.0, 20 min, complete inactivation) [Isobe 2007b]
Purification in Aspergillus ochraceus: CIM isobutyl column can be used as a hydrophobic column for the purification of P-AOD [Isobe 2007a]; native enzyme 490fold in three steps by anion exchange and hydrophobic interaction chromatographies, using a convection interaction media isobutyl disc monolithic column, preparation, overview, to homogeneity [Isobe 2007a]
Names used in Aspergillus ochraceus: P-AOD [Isobe 2007a]; primary alcohol oxidase [Isobe 2007a]; AOd [Isobe 2007b]

Protein in Arthrobacter globiformis: codA (Q7X2H8) (cf. EC 1.1.3.17) [Heath 2019]
Substrates and products in Arthrobacter globiformis: 1-hexanol + O2 + H2O -> hexanal + H2O2 [Heath 2019]; 1-propanol + O2 -> propanal + H2O2 [Heath 2019]
KM in Arthrobacter globiformis: 0.39 mM for 1-Hexanol (mutant V355T/F357R, 30°C, pH 8) [Heath 2019]; 0.43 mM for 1-Hexanol (mutant S101A/V355T/F357R, 30°C, pH 8) [Heath 2019]; 0.67 mM for 1-Hexanol (mutant S101A, 30°C, pH 8) [Heath 2019]; 0.84 mM for 1-Hexanol (mutant S101A/V355T/F357R/M359R, 30°C, pH 8) [Heath 2019]; 3.16 mM for 1-Hexanol (mutant S101A/D250G/F253R/V355T/F357R/M359R, 30°C, pH 8) [Heath 2019]; 3.49 mM for 1-Hexanol (mutant M359R, 30°C, pH 8) [Heath 2019]; 6.14 mM for 1-Hexanol (wild-type, 30°C, pH 8) [Heath 2019]
kcat in Arthrobacter globiformis: 0.005 s-1 for 1-Hexanol (mutant S101A/D250G/F253R/V355T/F357R/M359R, 30°C, pH 8) [Heath 2019]; 0.037 s-1 for 1-Hexanol (mutant M359R, 30°C, pH 8) [Heath 2019]; 0.047 s-1 for 1-Hexanol (wild-type, 30°C, pH 8) [Heath 2019]; 0.098 s-1 for 1-Hexanol (mutant S101A, 30°C, pH 8) [Heath 2019]; 0.165 s-1 for 1-Hexanol (mutant V355T/F357R, 30°C, pH 8) [Heath 2019]; 0.168 s-1 for 1-Hexanol (mutant S101A/V355T/F357R, 30°C, pH 8) [Heath 2019]; 0.34 s-1 for 1-Hexanol (mutant S101A/V355T/F357R/M359R, 30°C, pH 8) [Heath 2019]
kcat/KM in Arthrobacter globiformis: 0.008 mM-1 s-1 for 1-Hexanol (wild-type, 30°C, pH 8) [Heath 2019]; 0.01 mM-1 s-1 for 1-Hexanol (mutant M359R, 30°C, pH 8) [Heath 2019]; 0.147 mM-1 s-1 for 1-Hexanol (mutant S101A, 30°C, pH 8) [Heath 2019]; 0.312 mM-1 s-1 for 1-Hexanol (mutant S101A/D250G/F253R/V355T/F357R/M359R, 30°C, pH 8) [Heath 2019]; 0.392 mM-1 s-1 for 1-Hexanol (mutant S101A/V355T/F357R, 30°C, pH 8) [Heath 2019]; 0.408 mM-1 s-1 for 1-Hexanol (mutant S101A/V355T/F357R/M359R, 30°C, pH 8) [Heath 2019]; 0.423 mM-1 s-1 for 1-Hexanol (mutant V355T/F357R, 30°C, pH 8) [Heath 2019]
Specific activity in Arthrobacter globiformis: 0.00015 µmol/min/mg (wild-type, substrate 1-propanol, 30°C, pH 8) [Heath 2019]; 0.0044 µmol/min/mg (mutant S101A/D250G/F253R/V355T/F357R/M359R, substrate 1-propanol, 30°C, pH 8) [Heath 2019]; 0.02 µmol/min/mg (wild-type, substrate 1-hexanol, 30°C, pH 8) [Heath 2019]; 0.57 µmol/min/mg (mutant S101A/D250G/F253R/V355T/F357R/M359R, substrate 1-hexanol, 30°C, pH 8) [Heath 2019]
Variants in Arthrobacter globiformis: M359R (mutant displays increased activity with hexan-1-ol, reaction of EC 1.1.3.13) [Heath 2019]; S101A (mutant displays increased activity with hexan-1-ol, reaction of EC 1.1.3.13) [Heath 2019]; S101A/D250G/F253R/V355T/F357R/M359R (mutant displays increased activity with hexan-1-ol, reaction of EC 1.1.3.13, with a 20fold increased kcat compared to that of the wildtype enzyme. This variant enables the oxidation of 10 mM hexanol to hexanal in less than 24h with 100% conversion and catalyzes significantly improved oxidation of saturated, unsaturated, aliphatic, cyclic and benzylic alcohols) [Heath 2019]; S101A/V355T/F357R (mutant displays increased activity with hexan-1-ol, reaction of EC 1.1.3.13) [Heath 2019]; S101A/V355T/F357R/M359R (mutant displays increased activity with hexan-1-ol, reaction of EC 1.1.3.13) [Heath 2019]; V355T/F357R (mutant displays increased activity with hexan-1-ol, reaction of EC 1.1.3.13) [Heath 2019]
Thermal stability in Arthrobacter globiformis: 30 °C (wild-type, stable for at least 3 h) [Heath 2019]; 32 °C (melting temperature of wild-type) [Heath 2019]; 40 °C (mutant S101A/V355T/F357R/M359R, 3 h, 10% residual activity. Mutant S101A/D250G/F253R/V355T/F357R/M359R, 3 h, almost 50% residual activity) [Heath 2019]; 52 °C (metling temperature of mutant S101A/D250G/F253R/V355T/F357R/M359R) [Heath 2019]

Protein in Basidiomycota: studied in [Janssen 1968, Janssen 1975]
Natural substrates and products in Basidiomycota: methanol + O2 -> formaldehyde + H2O2 (key enzyme of methanol metabolism) [Janssen 1968, Janssen 1975]
Substrates and products in Basidiomycota: 1-pentanol + O2 -> n-pentanal + H2O2 (1% of the activity with methanol) [Janssen 1968]; 2-propen-1-ol + O2 -> 2-propen-1-al + H2O2 (17% of the activity with methanol) [Janssen 1968]; 2-propyn-1-ol + O2 -> propyn-1-al + H2O2 (45% of the activity with methanol) [Janssen 1968]; bromoethanol + O2 -> bromoethanal + H2O2 (4% of the activity with methanol) [Janssen 1968]; chloroethanol + O2 -> chloroethanal + H2O2 (6% of the activity with methanol) [Janssen 1968]; chloroethanol + O2 -> chloroethanal + H2O2 (6% of the activity with) [Janssen 1968]; ethanol + O2 -> acetaldehyde + H2O2 (28% of the activity with methanol) [Janssen 1968]; methanol + O2 -> formaldehyde + H2O2 [Janssen 1968, Janssen 1975]; n-butanol + O2 -> n-butanal + H2O2 (2.1% of the activity with methanol) [Janssen 1968]; n-butanol + O2 -> n-butanal + H2O2 (2.1%, of the activity with methanol) [Janssen 1968]; n-propanol + O2 -> n-propanal + H2O2 (5.3% of the activity with methanol) [Janssen 1968]; ethanol + O2 -> acetaldehyde + H2O2 [Janssen 1975]
Cofactors in Basidiomycota: FAD [Janssen 1968, Janssen 1975]
KM in Basidiomycota: 1.52 mM for methanol [Janssen 1968]; 10 mM for ethanol [Janssen 1968]; 54.6 mM for n-Propanol [Janssen 1968]; 133 mM for n-butanol [Janssen 1968]
Specific activity in Basidiomycota: 9.5 µmol/min/mg [Janssen 1975]
Source tissue in Basidiomycota: mycelium [Janssen 1968, Janssen 1975]
Post-translational modification in Basidiomycota: no glycoprotein [Janssen 1968]
Molecular weight in Basidiomycota: 300000 Da (above, gel filtration) [Janssen 1968]
pH optimum in Basidiomycota: 6.3-9 [Janssen 1968]; 6.5-9 [Janssen 1968, Janssen 1975]
pH stability in Basidiomycota: 5 (25°C, 3 h, complete inactivation) [Janssen 1968]; 6.5 (rapid inactivation below) [Janssen 1968]; 7-9 (25°C, 3 h, stable) [Janssen 1968]; 6.5 [Janssen 1975]
Thermal stability in Basidiomycota: 25 °C (pH 5.0, 3 h, complete inactivation at pH 5.0 after 3 h) [Janssen 1968]
Stability in Basidiomycota: freezing leads to loss of activity [Janssen 1975]
Storage in Basidiomycota: crystalline, stable for at least 5 months in 0.05 M phosphate buffer, pH 7.7 [Janssen 1968]; 4°C, lyophilized, 20% loss of activity within a year [Janssen 1975]; 4°C, purified, stable for 2 weeks [Janssen 1975]
Application in Basidiomycota: analysis (enzyme may be useful for the colorimetric determination of methanol, ethanol, or other alcohols) [Janssen 1968]

Protein in Poria contigua: studied in [Bringer 1979]
Natural substrates and products in Poria contigua: methanol + O2 -> formaldehyde + H2O2 (key enzyme of methanol metabolism) [Bringer 1979]
Substrates and products in Poria contigua: 2-mercaptoethanol + O2 -> 2-mercaptoethanal + H2O2 [Bringer 1979]; 2-propyn-1-ol + O2 -> propyn-1-al + H2O2 [Bringer 1979]; 2-propyn-1-ol + O2 -> 2-propyn-1-al + H2O2 [Bringer 1979]; ethanol + O2 -> acetaldehyde + H2O2 [Bringer 1979]; formaldehyde + O2 -> formate + H2O2 [Bringer 1979]; isopropanol + O2 -> 2-propanone + H2O2 [Bringer 1979]; methanol + O2 -> formaldehyde + H2O2 [Bringer 1979]; n-butanol + O2 -> n-butanal + H2O2 [Bringer 1979]; n-propanol + O2 -> n-propanal + H2O2 [Bringer 1979]
Cofactors in Poria contigua: FAD (1 mol FAD per mol of subunit) [Bringer 1979]
Metals and ions in Poria contigua: no iron cofactor [Bringer 1979]
Inhibitors (-) in Poria contigua: NaN3 (strong) [Bringer 1979]; PCMB (1 mM, complete inhibition) [Bringer 1979]
Ki in Poria contigua: 0.02 mM for Sodium azide [Bringer 1979]
KM in Poria contigua: 0.2 mM for methanol [Bringer 1979]; 1 mM for ethanol [Bringer 1979]; 3.2 mM for 2-propin-1-ol [Bringer 1979]; 6.1 mM for formaldehyde [Bringer 1979]; 8.3 mM for n-Propanol [Bringer 1979]; 21.3 mM for n-butanol [Bringer 1979]; 25 mM for Isopropanol [Bringer 1979]; 27.2 mM for 2-mercaptoethanol [Bringer 1979]
Specific activity in Poria contigua: 20.7 µmol/min/mg [Bringer 1979]
Localisation in Poria contigua: cytoplasm [Bringer 1979]; microbody [Bringer 1979]
Source tissue in Poria contigua: mycelium [Bringer 1979]
Subunits in Poria contigua: octamer (8 * 79000, SDS-PAGE) [Bringer 1979]
Molecular weight in Poria contigua: 79000 Da (8 * 79000, SDS-PAGE) [Bringer 1979]; 610000 Da (equilibrium sedimentation) [Bringer 1979]
Stability in Poria contigua: freezing at -20°C and thawing leads to 25% loss of activity [Bringer 1979]
Storage in Poria contigua: 4°C, purified, stable for 2 weeks [Bringer 1979]; 4°C, storage in presence of antimicrobial agent sodium azide, 0.01% in 50 mM potassium phosphate buffer, pH 7.7, stable for at least 2 weeks [Bringer 1979]

Protein in Phlebiopsis gigantea: studied in [Danneel 1994]
Substrates and products in Phlebiopsis gigantea: allylalcohol + O2 -> acrolein + H2O2 [Danneel 1994]; D-ribose + O2 -> ? + H2O2 [Danneel 1994]; erythritol + O2 -> ? + H2O2 [Danneel 1994]; ethanol + O2 -> acetaldehyde + H2O2 [Danneel 1994]; isopropanol + O2 -> 2-propanone + H2O2 [Danneel 1994]; methanol + O2 -> formaldehyde + H2O2 [Danneel 1994]; n-butanol + O2 -> n-butanal + H2O2 [Danneel 1994]; n-propanol + O2 -> n-propanal + H2O2 [Danneel 1994]; ribitol + O2 -> ? + H2O2 [Danneel 1994]
Cofactors in Phlebiopsis gigantea: FAD (covalently bound) [Danneel 1994]; FAD (1 mol FAD per mol of subunit) [Danneel 1994]
Inhibitors (-) in Phlebiopsis gigantea: Cu2+ (1 mM CuCl2, complete inhibition) [Danneel 1994]; FeSO4 (1 mM, complete inhibition) [Danneel 1994]; NiCl2 (1 mM, complete inhibition) [Danneel 1994]
KM in Phlebiopsis gigantea: 0.4 mM for O2 [Danneel 1994]; 1.8 mM for methanol [Danneel 1994]; 2.9 mM for ethanol [Danneel 1994]; 71.5 mM for D-ribose [Danneel 1994]; 250 mM for ribitol [Danneel 1994]; 670 mM for erythritol [Danneel 1994]
Specific activity in Phlebiopsis gigantea: 8.7 µmol/min/mg [Danneel 1994]
Source tissue in Phlebiopsis gigantea: mycelium (produced in the stationary growth phase) [Danneel 1994]
Subunits in Phlebiopsis gigantea: octamer (8 * 72500, SDS-PAGE) [Danneel 1994]
Molecular weight in Phlebiopsis gigantea: 72500 Da (8 * 72500, SDS-PAGE) [Danneel 1994]; 576000 Da (gel filtration) [Danneel 1994]
pH optimum in Phlebiopsis gigantea: 7.3-9 [Danneel 1994]
pH stability in Phlebiopsis gigantea: 6 (22°C, 50% loss of activity after 10 min) [Danneel 1994]; 7 (22°C, 50% loss of activity after 60 min) [Danneel 1994]; 8 (22°C, 50% loss of activity after 28 h) [Danneel 1994]; 9 (22°C, 50% loss of activity after 10 min) [Danneel 1994]
Thermal stability in Phlebiopsis gigantea: 22 °C (50% loss of activity after 10 min in 0.1 M potassium phosphate buffer, pH 6.0. 50% loss of activity after 60 min in 0.1 M potassium phosphate buffer, pH 7.0, 50% loss of activity after 28 h in 0.1 M Tris-HCl buffer, pH 8.0. 50% loss of activity after 16 h in 0.1 M Tris-HCl buffer, pH 9.0) [Danneel 1994]
Stability in Phlebiopsis gigantea: rapid inactivation by repeated freezing and thawing [Danneel 1994]

Protein in [Candida] methanosorbosa: M-2003 [Suye 1997]; AOD1 (A5LGE5) (fragment) [Ito 2007]
Natural substrates and products in [Candida] methanosorbosa: AOD isozymes and second AOD genes distribute widely in several methylotrophic yeasts in the natural environment, and second AOD genes may have evolved as methylotrophic genes that can adapt to the environmental conditions of higher methanol concentrations [Ito 2007]
Substrates and products in [Candida] methanosorbosa: 1-octanol + O2 -> n-octanal + H2O2 (2.4% of the activity with methanol) [Suye 1997]; 1-pentanol + O2 -> n-pentanal + H2O2 (33.5% of the activity with methanol) [Suye 1997]; 2-butanol + O2 -> 2-butanone + H2O2 (3.5% of the activity with methanol) [Suye 1997]; benzyl alcohol + O2 -> benzaldehyde + H2O2 (21.3% of the activity with methanol) [Suye 1997]; ethanol + O2 -> acetaldehyde + H2O2 (97.8% of the activity with methanol) [Suye 1997]; methanol + O2 -> formaldehyde + H2O2 [Suye 1997]; n-butanol + O2 -> n-butanal + H2O2 (52.2% of the activity with methanol) [Suye 1997]; n-hexanol + O2 -> n-hexanal + H2O2 (6.3% of the activity with methanol) [Suye 1997]; n-propanol + O2 -> n-propanal + H2O2 (77.5% of the activity with methanol) [Suye 1997]
Cofactors in [Candida] methanosorbosa: FAD [Suye 1997]
Inhibitors (-) in [Candida] methanosorbosa: Cu2+ (1 mM CuSO4, 30 min, strong) [Suye 1997]; Hg2+ (1 mM HgCl2, 30 min, strong) [Suye 1997]; hydroquinone (1 mM, 30 min, strong) [Suye 1997]; NEM (1 mM, 30 min, strong) [Suye 1997]; PCMB (1 mM, 30 min, strong) [Suye 1997]
KM in [Candida] methanosorbosa: 2.43 mM for methanol [Suye 1997]; 8.23 mM for ethanol [Suye 1997]
Specific activity in [Candida] methanosorbosa: 4.11 µmol/min/mg [Suye 1997]
Source tissue in [Candida] methanosorbosa: culture medium [Suye 1997]
Subunits in [Candida] methanosorbosa: octamer (8 * 80000, SDS-PAGE) [Suye 1997]
Molecular weight in [Candida] methanosorbosa: 80000 Da (8 * 80000, SDS-PAGE) [Suye 1997]; 620000 Da (gel filtration) [Suye 1997]
pH optimum in [Candida] methanosorbosa: 6-9 [Suye 1997]
Temperature optimum in [Candida] methanosorbosa: 50 °C [Suye 1997]
Thermal stability in [Candida] methanosorbosa: 30 °C (pH 6.0-8.5. 60 min, stable) [Suye 1997]; 50 °C (pH 7.5, 15 min, stable below) [Suye 1997]; 55 °C (15 min, 34% loss of activity) [Suye 1997]; 65 °C (15 min, complete inactivation above) [Suye 1997]
Stability in [Candida] methanosorbosa: 7.7 mM NaN3, 30°C, enzyme retains activity for at least 35 days, inactivated completely after 10 days without NaN3 [Suye 1997]
Application in [Candida] methanosorbosa: analysis (AOD gene and isozyme structure may be used as a basis for reclassification of the methylotrophic yeasts) [Ito 2007]

Protein in Penicillium purpurescens: studied in [Isobe 2009]
Substrates and products in Penicillium purpurescens: ethanol + O2 -> acetaldehyde + H2O2 [Isobe 2009]; ethylene glycol + O2 -> ? + H2O2 [Isobe 2009]; formaldehyde + O2 -> formic acid + H2O2 [Isobe 2009]; glucose + O2 -> ? + H2O2 [Isobe 2009]; glycerol + O2 -> ? + H2O2 [Isobe 2009]; methanol + O2 -> formaldehyde + H2O2 [Isobe 2009]; oxidizes short-chain primary alcohols and ethylene glycol in a medium containing not only methanol, but also ethanol, ethylene glycol, glycerol or glucose. No activity with 1,2-propanediol and 1,3-propanediol or acetaldehyde [Isobe 2009]; n-butanol + O2 -> butyraldehyde + H2O2 [Isobe 2009]; n-propanol + O2 -> propanaldehyde + H2O2 [Isobe 2009]
Cofactors in Penicillium purpurescens: FAD (a flavoenzyme) [Isobe 2009]; no FMN or riboflavin [Isobe 2009]
Activators (+) in Penicillium purpurescens: the enzyme is activated 2fold by incubation at pH 6.0 and 40°C for 60 min, whereas the Km values for ethanol and ethylene glycol do not change [Isobe 2009]
KM in Penicillium purpurescens: 0.95 mM for ethylene glycol (pH 6.0, 40°C) [Isobe 2009]; 20.2 mM for ethanol (pH 6.0, 40°C) [Isobe 2009]
Source tissue in Penicillium purpurescens: mycelium (the strain grows well at 25°C, slowly at 5°C, but not at 37°C. The AOD activity reaches a maximum at 2 d of cultivation, optimization of culture conditions, overview) [Isobe 2009]
Subunits in Penicillium purpurescens: homotetramer (4 * 66000, SDS-PAGE) [Isobe 2009]
Molecular weight in Penicillium purpurescens: 66000 Da (4 * 66000, SDS-PAGE) [Isobe 2009]; 260000 Da (gel filtration) [Isobe 2009]
pH optimum in Penicillium purpurescens: 8.5 [Isobe 2009]
pH range in Penicillium purpurescens: 5-9.5 [Isobe 2009]
Temperature optimum in Penicillium purpurescens: the enzyme activity is enhanced to 2fold by incubation at pH 6.0 and 40 °C for 60 min, whereas the Km values for ethanol and ethylene glycol do not change [Isobe 2009]; 25-30 °C (thermoactivated enzyme) [Isobe 2009]; 35-40 °C (native, not thermoactivated enzyme) [Isobe 2009]
Temperature range in Penicillium purpurescens: 20-45 °C (activity range, 50% of maximal activity at 40°C) [Isobe 2009]
pI in Penicillium purpurescens: 5.4 (isoelectric focussing) [Isobe 2009]
pH stability in Penicillium purpurescens: 6 (the enzyme activity is enhanced to 2fold by incubation at pH 6.0 and 40°C for 60 min, whereas the Km values for ethanol and ethylene glycol do not change) [Isobe 2009]
Thermal stability in Penicillium purpurescens: 40 °C (the enzyme activity is enhanced to 2fold by incubation at pH 6.0 and 40°C for 60 min, whereas the Km values for ethanol and ethylene glycol do not change) [Isobe 2009]; 45 °C (60 min, stable below) [Isobe 2009]; 50 °C (60 min, inactivation) [Isobe 2009]
Organic solvents in Penicillium purpurescens: Ethanol (destabilizes the enzyme) [Isobe 2009]
Purification in Penicillium purpurescens: native enzyme from strain AIU 063 in a three-step chromatographic process [Isobe 2009]
Names used in Penicillium purpurescens: AOd [Isobe 2009]

References:
[Janssen 1968] Janssen, F.W.; Ruelius, H.W. Alcohol oxidase, a flavoprotein from several Basidiomycetes species. Crystallization by fractional precipitation with polyethylene glycol (1968), Biochim. Biophys. Acta, 151, 330-342.
[Janssen 1975] Janssen, F.W.; Kerwin, R.M.; Ruelius, H.W. Alcohol oxidase from basidiomycetes (1975), Methods Enzymol., 41B, 364-369.
[Bringer 1979] Bringer, S.; Sprey, B.; Sahm, H. Purification and properties of alcohol oxidase from Poria contigua (1979), Eur. J. Biochem., 101, 563-570.
[Patel 1981] Patel, R.N.; Hou, C.T.; Laskin, A.I.; Derelanko, P. Microbial oxidation of methanol: properties of crystallized alcohol oxidase from a yeast, Pichia sp (1981), Arch. Biochem. Biophys., 210, 481-488.
[Danneel 1994] Danneel, H.J.; Reichert, A.; Giffhorn, F. Production, purification and characterization of an alcohol oxidase of the ligninolytic fungus Peniophora gigantea (1994), J. Biotechnol., 33, 33-41.
[Suye 1997] Suye, S. Purification and properties of alcohol oxidase from Candida methanosorbosa M-2003 (1997), Curr. Microbiol., 34, 374-377.
[Ko 2005] Ko, H.S.; Yokoyama, Y.; Ohno, N.; Okadome, M.; Amachi, S.; Shinoyama, H.; Fujii, T. Purification and characterization of intracellular and extracellular, thermostable and alkali-tolerant alcohol oxidases produced by a thermophilic fungus, Thermoascus aurantiacus NBRC 31693 (2005), J. Biosci. Bioeng., 99, 348-353.
[Isobe 2007a] Isobe, K.; Kawakami, Y. Preparation of convection interaction media isobutyl disc monolithic column and its application to purification of secondary alcohol dehydrogenase and alcohol oxidase (2007), J. Chromatogr. A, 1144, 85-89.
[Isobe 2007b] Isobe, K.; Kato, A.; Ogawa, J.; Kataoka, M.; Iwasaki, A.; Hasegawa, J.; Shimizu, S. Characterization of alcohol oxidase from Aspergillus ochraceus AIU 031 (2007), J. Gen. Appl. Microbiol., 53, 177-183.
[Ito 2007] Ito, T.; Fujimura, S.; Uchino, M.; Tanaka, N.; Matsufuji, Y.; Miyaji, T.; Takano, K.; Nakagawa, T.; Tomizuka, N. Distribution, diversity and regulation of alcohol oxidase isozymes, and phylogenetic relationships of methylotrophic yeasts (2007), Yeast, 24, 523-532.
[Isobe 2009] Isobe, K.; Takahashi, T.; Ogawa, J.; Kataoka, M.; Shimizu, S. Production and characterization of alcohol oxidase from Penicillium purpurescens AIU 063 (2009), J. Biosci. Bioeng., 107, 108-112.
[Yamada 2014] Yamada, M.; Higashiyama, T.; Kishino, S.; Kataoka, M.; Ogawa, J.; Shimizu, S.; Isobe, K. Novel alcohol oxidase with glycolate oxidase activity from Ochrobactrum sp. AIU 033 (2014), J. Mol. Catal. B, 105, 41-48.
[Heath 2019] Heath, R.S.; Birmingham, W.R.; Thompson, M.P.; Taglieber, A.; Daviet, L.; Turner, N.J. An engineered alcohol oxidase for the oxidation of primary alcohols (2019), ChemBioChem, 20, 276-281 .